Organism: Mus musculus

Ligands in cell-cell communication lists:
App (Amyloid-beta precursor protein): listed by Cain 2020, OmniPath ligrecextra, Skelly 2018

Receptor: Slc45a3
Protein name: Solute carrier family 45 member 3